Curated lipid reactions of one Sus scrofa enzyme (SwissLipids):

- H+ + 15-oxo-lipoxin A4 + NADH => 15-oxo-(5S,6R)-dihydroxy-(7E,9E,11Z)-eicosatrienoate + NAD+ [RHEA:41593]
- 1 Leukotriene B4 + 1 NADP+ => 1 NADPH + 1 H+ + 1 12-oxo-leukotriene B4 [RHEA:50609]
- 1 NADP+ + 1 6-trans-leukotriene B4(1-) => 1 12-oxo-(5S)-hydroxy-(6E,8E,10E,14Z)-eicosatetraenoate + 1 NADPH + 1 H+ [RHEA:51205]
- 1 NADP+ + 1 20-hydroxy-leukotriene B4 => 1 12-oxo-20-hydroxy-leukotriene B4 + 1 NADPH + 1 H+ [RHEA:51209]
- 1 (5S,12S)-dihydroxy-(6E,10E,12E,14Z)-eicosatetraenoate + 1 NADP+ => 1 12-oxo-(5S)-hydroxy-(6E,8E,10E,14Z)-eicosatetraenoate + 1 H+ + 1 NADPH [RHEA:51213]
- 15-oxoprostaglandin E2 + NADH + H(+) => 13,14-dihydro-15-oxo-prostaglandin E2 + NAD(+) [RHEA:11918]

This is PTGR1 (Prostaglandin reductase 1, Q29073), Sus scrofa.